EC 3.4.24.55: pitrilysin (BRENDA)
Reaction: Preferential cleavage of -Tyr16-/- Leu- and -Phe25-/- Tyr-bonds of oxidized insulin B chain. Also acts on other substrates of less than 7 kDa such as insulin and glucagon
Class: Hydrolases > Acting on peptide bonds (peptidases) > Metalloendopeptidases
Synonyms: EC 3.4.99.44, Escherichia coli protease III, Pitrilysin, ppBH4, Protease Pi, Proteinase Pi, Proteinase, Escherichia coli metallo-, Pi, PTR

Swamy, K.H.; Goldberg, A.L. Subcellular distribution of various proteases in Escherichia coli (1982), J. Bacteriol., 149, 1027-1033.
Organisms: Escherichia coli
Substrates and products: Insulin + H2O -> Hydrolyzed insulin
Localisation: periplasm

Finch, P.W.; Wilson, R.E.; Brown, K.; Hickson, I.D.; Emmerson, P.T. Complete nucleotide sequence of the Escherichia coli ptr gene encoding protease III (1986), Nucleic Acids Res., 14, 7695-7703.
Organisms: Escherichia coli
Inhibitors (-): 1,10-phenanthroline; EDTA
Localisation: periplasm
Molecular weight: 107700 Da (E. coli, calculation from amino acid sequence)

Ding, L.; Becker, A.B.; Suzuki, A.; Roth, R.A. Comparison of the enzymatic and biochemical properties of human insulin-degrading enzyme and Escherichia coli protease III (1992), J. Biol. Chem., 267, 2414-2420.
Organisms: Escherichia coli
Substrates and products: Insulin + H2O -> Hydrolyzed insulin (degradation in such a way that its receptor binding activity is rapidly lost but its precipitability in trichloroacetic acid is only slightly decreased); Insulin-like growth factor II + H2O -> ?
Metals and ions: Zn2+ (contains 0.6 mol of zinc per mol of enzyme)
Inhibitors (-): bacitracin; Chelating agents

Affholter, J.A.; Fried, V.A.; Roth, R.A. Human insulin-degrading enzyme shares structural and functional homologies with E. coli protease III (1988), Science, 242, 1415-1418.
Organisms: Escherichia coli
Substrates and products: Glucagon + H2O -> ?; Insulin B-chain + H2O -> ?
Metals and ions: Zn2+ (contains 1.02-1.14 mol of zinc per mol of enzyme (depending on mutant))
Inhibitors (-): not: sulfhydryl-modifying agents
Localisation: periplasm

Becker, A.B.; Roth, R.A. An unusual active site identified in a family of zinc metalloendopeptidases (1992), Proc. Natl. Acad. Sci. USA, 89, 3835-3839.
Organisms: Escherichia coli

Anastasi, A.; Knight, C.G.; Barrett, A.J. Characterization of the bacterial metalloendopeptidase pitrilysin by use of a continuous fluorescence assay (1993), Biochem. J., 290, 601-607.
Organisms: Escherichia coli
Protein: overexpressing strain
Substrates and products: (7-Methoxycoumarin-4-yl)acetyl-Nle-Ala-Val-Lys-Tyr-Leu-Asn-Ser-(2,4-dinitrophenyl)Lys-Leu-Asp-D-Lys + H2O -> ?; (7-methoxycoumarin-4-yl)acetyl-Nle-Ala-Val-Lys-Tyr-Leu-Asn-Ser-Lys(2,4-dinitrophenyl)-Leu-Asp-D-Lys + H2O -> ?; Glucagon + H2O -> ?; Insulin B-chain + H2O -> ? (small peptides down to 10 residues in length are cleaved more slowly, intact insulin is cleaved very slowly); the activity of the enzyme is confined to substrates smaller than proteins
Metals and ions: Co2+ (reactivation after inhibition with chelating agents); Mn2+ (reactivation after inhibition with chelating agents); Zn2+ (most effective metal ion in reactivation after inhibition by chelating agent)
Inhibitors (-): 1,10-phenanthroline; 2,6-pyridinedicarboxylic acid; bacitracin (especially in the presence of zinc); Ca2+ (1 mM, weak, reactivates after inhibition with chelating agents); Co2+ (1 mM); DTT; dynorphin A(1-13); EDTA; Mn2+ (1 mM, weak, reactivates after inhibition with chelating agents); alpha-macroglobulin; Tetraethylenepentamine; Zincov; Zn2+ (1 mM inhibits, but reactivates after inhibition with chelating agents)
KM: 0.0077 mM for (7-methoxycoumarin-4-yl)acetyl-Nle-Ala-Val-Lys-Tyr-Leu-Asn-Ser-Lys(2,4-dinitrophenyl)-Leu-Asp-D-Lys; 0.0127 mM for glucagon
kcat: 0.05 s-1 for glucagon
Localisation: periplasm
Subunits: monomer (1 * 116000, SDS-PAGE)
Molecular weight: 116000 Da (1 * 116000, SDS-PAGE)

Anastasi, A.; Barrett, A.J. Pitrilysin (1995), Methods Enzymol., 248, 684-692.
Organisms: Escherichia coli
Substrates and products: (7-Methoxycoumarin-4-yl)acetyl-Nle-Ala-Val-Lys-Tyr-Leu-Asn-Ser-(2,4-dinitrophenyl)Lys-Leu-Asp-D-Lys + H2O -> ?; angiotensinogen(1-14) + H2O -> ?; Insulin B-chain + H2O -> ?; Secretin + H2O -> ?; Thyrocalcitonin + H2O -> ?
Metals and ions: Ca2+ (reactivation after inhibition with chelating agents); Co2+ (reactivation after inhibition with chelating agents); Mn2+ (reactivation after inhibition with chelating agents); Zn2+ (most effective metal ion in reactivation after inhibition by chelating agent)
Inhibitors (-): bacitracin (especially in the presence of zinc); Ca2+ (1 mM, weak, reactivates after inhibition with chelating agents); Co2+ (1 mM); dynorphin A(1-13); Mn2+ (1 mM, weak, reactivates after inhibition with chelating agents); Zn2+ (1 mM inhibits, but reactivates after inhibition with chelating agents)
kcat: 2.9 s-1 for (7-Methoxycoumarin-4-yl)acetyl-Nle-Ala-Val-Lys-Tyr-Leu-Asn-Ser-(2,4-dinitrophenyl)Lys-Leu-Asp-D-Lys
Localisation: periplasm
Subunits: monomer (1 * 116000, SDS-PAGE)
Molecular weight: 116000 Da (1 * 116000, SDS-PAGE)
pH optimum: 7.5 (4-dinitrophenyl)Lys-Leu-Asp-D-Lys)
Storage: -20°C, 50 mM Tris-HCl, pH 7.5, 40% v/v glycerol

Fricke, B.; Betz, R.; Friebe, S. A periplasmic insulin-cleaving proteinase (ICP) from Acinetobacter calcoaceticus sharing properties with protease III from Escherichia coli and IDE from eucaryotes (1995), J. Basic Microbiol., 35, 21-31.
Organisms: Acinetobacter calcoaceticus, Escherichia coli
Substrates and products: Glucagon + H2O -> ? [Escherichia coli, Acinetobacter calcoaceticus]; Insulin + H2O -> Hydrolyzed insulin [Escherichia coli, Acinetobacter calcoaceticus]; Insulin B-chain + H2O -> ? [Escherichia coli]; Insulin B-chain + H2O -> ? (cleavage sites are Asn3-Gln4, His10-Leu11, Ala14-Leu15, Leu17-Val18, Gly23-Phe24, Phe24-Phe25, Phe25-Tyr26, the enzyme shares one of the only two cleavage sites with pitrilysin and 4 sites with insulin-destroying insulinase (EC 3.4.24.56)) [Acinetobacter calcoaceticus]; prefers the cleavage of small polypeptides to the cleavage of proteins, inactive against synthetic amino acid derivatives of subtilisin, thermolysin, trypsin and chymotrypsin [Acinetobacter calcoaceticus]
Metals and ions: Co2+ (reactivation after inhibition with chelating agents) [Escherichia coli, Acinetobacter calcoaceticus]; Zn2+ (most effective metal ion in reactivation after inhibition by chelating agent) [Escherichia coli, Acinetobacter calcoaceticus]
Inhibitors (-): 1,10-phenanthroline (Co2+, and to a lesser extent but at lower metal ion concentration Zn2+ restores activity) [Acinetobacter calcoaceticus, Escherichia coli]; antipain [Acinetobacter calcoaceticus]; chymostatin [Acinetobacter calcoaceticus]; Co2+ [Acinetobacter calcoaceticus, Escherichia coli]; DTT [Acinetobacter calcoaceticus, Escherichia coli]; EDTA (Co2+, and to a lesser extent but at lower metal ion concentration Zn2+ restores activity) [Acinetobacter calcoaceticus, Escherichia coli]; PCMB [Acinetobacter calcoaceticus]; phosphoramidon [Acinetobacter calcoaceticus]
KM: 0.000105 mM for Insulin [Acinetobacter calcoaceticus]
Localisation: periplasm [Escherichia coli, Acinetobacter calcoaceticus]
Subunits: monomer (1 * 107000, Acinetobacter calcoaceticus, SDS-PAGE) [Escherichia coli, Acinetobacter calcoaceticus]
Molecular weight: 107000 Da (1 * 107000, Acinetobacter calcoaceticus, SDS-PAGE) [Escherichia coli, Acinetobacter calcoaceticus]
pH optimum: 6.8-7.2 (insulin) [Acinetobacter calcoaceticus]
Temperature optimum: 45 °C [Escherichia coli, Acinetobacter calcoaceticus]
Purification: similar enzyme [Acinetobacter calcoaceticus]

Fricke, B.; Aurich, H. Purification of a periplasmic insulin-cleaving proteinase from Acinetobacter calcoaceticus (1992), Arch. Microbiol., 157, 451-456.
Organisms: Acinetobacter calcoaceticus
Substrates and products: Glucagon + H2O -> ?; Insulin + H2O -> Hydrolyzed insulin; larger proteins are accepted as substrates to a low extent
KM: 0.000105 mM for Insulin; 0.00061 mM for glucagon
Localisation: periplasm
Subunits: tetramer (4 * 27000, Acinetobacter calcoaceticus, SDS-PAGE)
Molecular weight: 27000 Da (4 * 27000, Acinetobacter calcoaceticus, SDS-PAGE); 108000 Da (Acinetobacter calcoaceticus, gel filtration); 112000 Da (Acinetobacter calcoaceticus, native electrophoresis)
Purification: similar enzyme

Alper, B.J.; Nienow, T.E.; Schmidt, W.K. A common genetic system for functional studies of pitrilysin and related M16A proteases (2006), Biochem. J., 398, 145-152.
Organisms: Escherichia coli
Variants: D79A (no effect on function); E91A (no proteolytic activity); F198A (enzyme remains functional); H193A (enzyme remains functional); K197A (enzyme remains functional); heterologous expression of enzyme in yeast, enzyme functionally substitutes for yeast Ax11p and Ste23p in pheromone production. Independent heterologous expression of N-terminal domain with amino acids 1-515 or C-terminal domain with amino acids 516-962 does not promote yeast mating. Co-expression of both domains restores yeast mating; N119A (promotion of yeast mating factor in heterologous expression is disabled); N317A/R318A/S319A (enzyme remains functional); R792A (no proteolytic activity); R792A/T793A/E794A/E795A (no proteolytic activity); S117A (enzyme remains functional); S117A/H118A/N119A (promotion of yeast mating factor in heterologous expression is disabled); S196A/K197A/F198A/S199A (promotion of yeast mating factor in heterologous expression is disabled); T127A (enzyme remains functional); T322A/L323A (enzyme remains functional); Y799A (no proteolytic activity)

Dabonne, S.; Moallic, C.; Sine, J.P.; Niamke, S.; Dion, M.; Colas, B. Cloning, expression and characterization of a 46.5-kDa metallopeptidase from Bacillus halodurans H4 sharing properties with the pitrilysin family (2005), Biochim. Biophys. Acta, 1725, 136-143.
Organisms: Halalkalibacterium halodurans, Halalkalibacterium halodurans H4
Substrates and products: dynorphin + H2O -> ? [Halalkalibacterium halodurans, Halalkalibacterium halodurans H4]; dynorphin A fragment 1-13 + H2O -> ? (cleavage at Phe4-Leu5, Leu5-Arg6, Arg6-Arg7, Arg7-Ile8) [Halalkalibacterium halodurans, Halalkalibacterium halodurans H4]; Insulin B-chain + H2O -> ? (cleavage at Phe25-Tyr26, Tyr16-Leu17, His10-Leu11) [Halalkalibacterium halodurans, Halalkalibacterium halodurans H4]; no substrate: 4-nitroanilides of several amino acids tested, azocasein, bovine serum albumin [Halalkalibacterium halodurans, Halalkalibacterium halodurans H4]
Metals and ions: Mn2+ (marked activation) [Halalkalibacterium halodurans]; Zn2+ (protein contains 1 atom per molecule) [Halalkalibacterium halodurans]
Inhibitors (-): 1,10-phenanthroline (1 mM, 70% inhibition) [Halalkalibacterium halodurans]; 2-mercaptoethanol (1% w/v, 95% inhibition) [Halalkalibacterium halodurans]; Co2+ (1 mM, complete inhibition) [Halalkalibacterium halodurans]; Cu2+ (1 mM, complete inhibition) [Halalkalibacterium halodurans]; cysteine (1 mM, complete inhibition) [Halalkalibacterium halodurans]; E-64 (1 mM, 46% inhibition) [Halalkalibacterium halodurans]; EDTA (1 mM, complete inhibition) [Halalkalibacterium halodurans]; EGTA (1 mM, complete inhibition) [Halalkalibacterium halodurans]; Fe2+ (1 mM, 76% inhibition) [Halalkalibacterium halodurans]; N-ethylmaleimide (1 mM, 95% inhibition) [Halalkalibacterium halodurans]; Zn2+ (1 mM, complete inhibition) [Halalkalibacterium halodurans]
KM: 0.05 mM for Insulin B-chain (pH 8.0, 37°C) [Halalkalibacterium halodurans]; 0.12 mM for dynorphin A fragment 1-13 (pH 8.0, 37°C) [Halalkalibacterium halodurans]
kcat: 0.18 s-1 for Insulin B-chain (pH 8.0, 37°C) [Halalkalibacterium halodurans]; 0.55 s-1 for dynorphin A fragment 1-13 (pH 8.0, 37°C) [Halalkalibacterium halodurans]
Subunits: monomer (1 * 46500, SDS-PAGE, 1 * 46585, calculated) [Halalkalibacterium halodurans]
Molecular weight: 46500 Da (gel filtration) [Halalkalibacterium halodurans]; 46585 Da (1 * 46500, SDS-PAGE, 1 * 46585, calculated) [Halalkalibacterium halodurans]
pH optimum: 8 (activity in sodium phosphate buffer is 3- to 4fold higher than in veronal or Tris/HCl buffer) [Halalkalibacterium halodurans]
Temperature optimum: 45 °C [Halalkalibacterium halodurans]
pI: 5.4 (calculated) [Halalkalibacterium halodurans]
Thermal stability: 40 °C (10 min, stable) [Halalkalibacterium halodurans]; 50 °C (half-life is 20 min) [Halalkalibacterium halodurans]; 55 °C (half-life is 10 min) [Halalkalibacterium halodurans]
Purification: recombinant protein with His-tag [Halalkalibacterium halodurans]
Names used: ppBH4 [Halalkalibacterium halodurans]

Cornista, J.; Ikeuchi, S.; Haruki, M.; Kohara, A.; Takano, K.; Morikawa, M.; Kanaya, S. Cleavage of various peptides with pitrilysin from Escherichia coli: kinetic analyses using beta-endorphin and its derivatives (2004), Biosci. Biotechnol. Biochem., 68, 2128-2137.
Organisms: Escherichia coli
Substrates and products: beta-amyloid + H2O -> ? (18% of the activity with beta-endorphin, major cleavage site His14-Gln15); beta-endorphin + H2O -> ? (cleavage at Lys19-Asn20 bond. Residues Leu14, Val15 and Leu17 and region 22-26 are responsible for recognition by enzyme); calcitonin + H2O -> ? (3% of the activity with beta-endorphin); Glucagon + H2O -> ? (8% of the activity with beta-endorphin); Insulin B-chain + H2O -> ? (17% of the activity with beta-endorphin, major cleavage site Tyr16-Leu17); Substance P + H2O -> ? (10% of the activity with beta-endorphin); Vasoactive intestinal peptide + H2O -> ? (7.2% of the activity with beta-endorphin, major cleavage site Arg14-Lys15)
KM: 0.00036 mM for beta-endorphin (pH 8.0, 37°C); 0.0004 mM for Vasoactive intestinal peptide (pH 8.0, 37°C); 0.0009 mM for beta-amyloid (pH 8.0, 37°C); 0.0015 mM for Insulin B-chain (pH 8.0, 37°C); 0.0022 mM for calcitonin (pH 8.0, 37°C); 0.031 mM for Substance P (pH 8.0, 37°C)
kcat: 0.43 s-1 for calcitonin (pH 8.0, 37°C); 0.63 s-1 for Substance P (pH 8.0, 37°C); 0.9 s-1 for Vasoactive intestinal peptide (pH 8.0, 37°C); 2.33 s-1 for beta-amyloid (pH 8.0, 37°C); 2.66 s-1 for Insulin B-chain (pH 8.0, 37°C); 12.5 s-1 for beta-endorphin (pH 8.0, 37°C)

Cornista, J.C.; Koga, Y.; Takano, K.; Kanaya, S. Amyloidogenecity and pitrilysin sensitivity of a lysine-free derivative of amyloid beta-peptide cleaved from a recombinant fusion protein (2006), J. Biotechnol., 122, 186-197.
Organisms: Escherichia coli
Substrates and products: amyloid beta-peptide + H2O -> ?; amyloid beta-peptide with mutations K16A/K28A + H2O -> ? (cleavage site is identical to that of native amyloid beta-peptide)